Pathway figure: Simplified model for CCC DNA synthesis and innate immune induction by HBV in AML12HBV10 cells
Paper: Viral DNA-Dependent Induction of Innate Immune Response to Hepatitis B Virus in Immortalized Mouse Hepatocytes. Xiuji Cui, et al. J Virol. 2016 Jan 1;90(1):486-496. PMC4702573, F6
Automatic matches of the figure's words to Homo sapiens gene names (unchecked): CGAS, TBK1, IRF3

Caption: Simplified model for CCC DNA synthesis and innate immune induction by HBV in AML12HBV10 cells. HBV NCs are destabilized in AML12HBV10 cells for reasons yet to be clarified. This leads to enhanced uncoating and delivery of RC DNA to the nucleus for CCC DNA synthesis. On the other hand, NC destabilization also leads to the exposure of RC DNA in the cytoplasm, which can be recognized by the cytosolic DNA sensor cGAS, leading to the activation of the STING-TBK1 pathway and IRF3 nuclear translocation. Innate antiviral factors (or proviral factors, at the early points of the time course, when viral levels are low) are then induced to modulate HBV gene expression (at the RNA and core protein levels). The inhibitors and manipulations used to dissect the antiviral response pathway are indicated where they are thought to act. Other factors/pathways are also likely involved but are not depicted for simplicity. See the text for details.
